Text mining of the figure suggests these Homo sapiens genes: ACSL4, SLC3A2, SLC7A11, GSS, GCLM, GCLC, GPX4, HMGCR, KLHL27

Caption: Mechanisms of Ferroptosis Inducers and Inhibitors. Ferroptosis is triggered following the accumulation of iron-catalysed damage to phospholipid-bound polyunsaturated fatty acids (PUFA-PLs). Glutathione peroxidase 4 (GPX4) detoxifies lipid peroxides at the expense of glutathione oxidation (GSH to GSSG). GSH is a tripeptide containing cysteine, glutamate, and glycine and is synthesised through a stepwise pathway catalysed by a glutamate–cysteine ligase catalytic subunit (GCLC), glutamate–cysteine ligase modifier subunit (GCLM), and glutathione synthetase (GSS). Cystine imported in exchange for glutamate by system xc− (encoded by SLC7A11) provides the main source of cysteine for GSH synthesis. Glycine for GSH synthesis can be sourced from serine catabolism by serine hydroxymethyltransferase (SHMT). Acyl-CoA synthetase long-chain family member 4 (ACSL4) acylates PUFAs, which are incorporated into plasma membranes and are vulnerable to peroxidation. Ferroptosis can be triggered by the GSH depletion (e.g., Cyst(e)inase, Erastin, Eprenetapopt) or direct inhibition of GPX4 (e.g., RSL3). Downstream products of the mevalonate pathway suppress ferroptosis, including isopentenyl pyrophosphate (IPP), which is utilised for selenoprotein synthesis (e.g., GPX4), coenzyme-Q10 (CoQ10) synthesis, which is a co-factor of ferroptosis suppressor protein 1 (FSP1, encoded by AIFM2), and squalene synthesis, which is a lipophilic antioxidant. Inhibiting hydroxymethylglutaryl-coenzyme A reductase (HMGCR) with statins amplifies the activity of ferroptosis inducers. Supplementation of exogenous antioxidants (e.g., NAC, N-acetyl-cysteine) to simulate GSH synthesis, lipophilic antioxidants (e.g., Ferrostatin-1, Fer-1) to detoxify lipid peroxides, and iron chelation (e.g., DFO, deferoxamine) blocks the induction of ferroptosis. Pan-caspase inhibitors fail to rescue the cell death (e.g., zVAD-FMK) induced by ferroptosis inducers. Ferroptosis induction by traditional therapies (chemotherapy, radiotherapy, and immunotherapy) contributes to their anti-cancer activity. Figure generated using BioRender.com (21 June 2021).
Paper: Opportunities for Ferroptosis in Cancer Therapy. Kenji M. Fujihara, et al. Antioxidants (Basel). 2021 Jun;10(6):986. PMC8235304, F1
Pathway figure: Opportunities for Ferroptosis in Cancer Therapy
